8-Demethylnovobiocic acid (cpd31240) in ModelSEED biochemistry

formula C21H18NO6, charge -1, mass 381.1212; SMILES CC(C)=CCc1cc(C(=O)Nc2c([O-])c3ccc(O)cc3oc2=O)ccc1O; InChIKey HVPRXGNWCQFXRR-UHFFFAOYSA-M

Synonyms: 7-hydroxy-3-{[4-hydroxy-3-(3-methylbut-2-en-1-yl)benzoyl]amino}-2-oxo-2H-chromen-4-olate; 8-demethylnovobiocic acid(1-); 8-desmethylnovobiocic acid; 8-desmethylnovobiocic acid anion

KEGG C20629; MetaCyc CPD-15416; ChEBI 73954

Formed in:
- ATP + 3-Dimethylallyl-4-hydroxybenzoate + 3-Amino-4,7-dihydroxycoumarin <=> PPi + AMP + 8-Demethylnovobiocic acid (rxn40247, EC 6.3.1.15)
Consumed in:
- S-Adenosyl-L-methionine + 8-Demethylnovobiocic acid <=> S-Adenosyl-homocysteine + H+ + Novobiocic acid (rxn40248, EC 2.1.1.284)
- O2 + H+ + Cl- + FADH2 + 8-Demethylnovobiocic acid => 2 H2O + FAD + Chlorobiocic acid (rxn47405)